Left side:
- dodecanamide: CHEBI:34726; formula C12H25NO, charge 0; SMILES CCCCCCCCCCCC(N)=O
- H2O [water]: CHEBI:15377; formula H2O, charge 0; SMILES O
Right side:
- dodecanoate: CHEBI:18262; formula C12H23O2, charge -1; SMILES CCCCCCCCCCCC(=O)[O-]
- NH4(+) [ammonium]: CHEBI:28938; formula H4N, charge 1; SMILES [NH4+]
Reaction SMILES (left to right): CCCCCCCCCCCC(N)=O.[H]O[H]>>CCCCCCCCCCCC(=O)[O-].[H][N+]([H])([H])[H]
Status: approved, chemically balanced.

Literature: PMID:11128635

These participants make up RHEA:62988: dodecanamide + H2O = dodecanoate + NH4(+)
Specific form of: a fatty acylamide + H2O = a fatty acid + NH4(+) (RHEA:63032)
